A compound

[Properties]
  Formula: C24H23O13
  Exact mass: 519.1139
  Mol weight: 519.43

[Reactions]
  Pelargonidin 3-O-glucoside + Malonyl-CoA <=> this compound + CoA (R06801, EC 2.3.1.171)
  this compound + Malonyl-CoA <=> Pelargonidin 3-O-3'',6''-O-dimalonylglucoside + CoA (R07884, EC 2.3.1.-)

[Pathways]
  Anthocyanin biosynthesis (map00942)

[Classification]
  Lipids > PK  Polyketides > PK12 Flavonoids > PK1201 Anthocyanidins
  Phytochemical compounds > Flavonoids > Flavonoids > Anthocyanidins and anthocyanins
  Glycosides > O-glycosides > Anthocyanin glycosides > Glycosylated pelargonidin
  Dietary phytochemicals [br08012.html] > Flavonoids

The compound described above: Pelargonidin 3-O-(6-O-malonyl-beta-D-glucoside)
KEGG compound C12642

[Cross-references]
  CAS: 165070-68-8
  PubChem: 583032
  ChEBI: 31965
  LIPIDMAPS: LMPK12010030
  KNApSAcK: C00006755
  J-GLOBAL: J648.898F
